4-[(Z)-2-aminoethenyl]phenol (cpd35332) in ModelSEED biochemistry

formula C8H9NO, charge 0, mass 135.165; SMILES N/C=C\c1ccc(O)cc1; InChIKey UBLXQNDOZQESPG-WAYWQWQTSA-N

MetaCyc CPD-16178

Formed in:
- Octopamine => H2O + H+ + 4-[(Z)-2-aminoethenyl]phenol (rxn40683)
Consumed in:
- H+ + 4-[(Z)-2-aminoethenyl]phenol => 4-(2-iminoethyl)phenol (rxn47506)